BMP5 (bone morphogenetic protein 5)
Signalling relations curated in SPIKE. Organism: Homo sapiens.

Member of: BMPs (family)
Interacts with: BMPR1A (IP) [PMID 16189514]